A compound

[Properties]
- Formula: C48H80N7O20P3S
- Exact mass: 1199.4392
- Mol weight: 1200.17

[Reactions]
- ATP + 3alpha,7alpha,12alpha-Trihydroxy-5beta-cholestanoate + CoA <=> AMP + Diphosphate + this compound (R04580, EC 6.2.1.7)
- this compound + FAD <=> (24E)-3alpha,7alpha,12alpha-Trihydroxy-5beta-cholest-24-enoyl-CoA + FADH2 (R04592, EC 1.3.99.-)

The compound described above: 3alpha,7alpha,12alpha-Trihydroxy-5beta-cholestanoyl-CoA
KEGG compound C04760

[Cross-references]
- PubChem: 7328
- NIKKAJI: J2.753.574G
